MNXR175740: Acyl-homoserine-lactone synthase

Reaction: S-methyl-5'-thioadenosine + N-octanoyl-L-Homoserine lactone + ACP = S-adenosyl-L-methionine + Octanoyl-ACP
Not balanced or not checked.
Compounds:
- S-methyl-5'-thioadenosine (MNXM1101977; chebi:17509), C11H15N5O3S, charge 0, SMILES CSC[C@H]1O[C@@H](N2C=NC3=C2N=CN=C3N)[C@H](O)[C@@H]1O
- N-octanoyl-L-Homoserine lactone (MNXM63306; chebi:195581), C12H21NO3, charge 0, SMILES CCCCCCCC(=O)N[C@H]1CCOC1=O
- ACP (MNXM740696; seedM:cpd11493)
- S-adenosyl-L-methionine (MNXM1363767; chebi:59789), C15H23N6O5S, charge 1, SMILES C[S+](CC[C@H]([NH3+])C(=O)[O-])C[C@H]1O[C@@H](N2C=NC3=C2N=CN=C3N)[C@H](O)[C@@H]1O
- Octanoyl-ACP (MNXM728540; seedM:cpd11470)
EC numbers: 2.3.1.184 (acyl-homoserine-lactone synthase)

The same reaction in each source database:
- ModelSEED rxn20813 (Acyl-homoserine-lactone synthase; RXN-10025.c): S-Adenosyl-L-methionine + Octanoyl-ACP = H+ + 5-Methylthioadenosine + ACP + AI-1-2 (Vibrio fischeri)
